Organism: Homo sapiens
Source: Almen2009, classes

Members (2):
1. TMEM30A, TMEM30B

Category: TMEM30;Unknown_function